T-box(Ser) regulon
Streptococcus dysgalactiae subsp. equisimilis GGS_124, RegPrecise 3

Biological process: Amino acid metabolism
Effector: Ser-tRNA
Regulator family: RF00230
Regulog: T-box(Ser) - Streptococcaceae
Regulator type: RNA regulatory element
Size: 1 genes in 1 operons
Method: comparative genomics reconstruction; positions are relative to the first gene's start codon

Regulated operons:
- serS. Element: ATAGTGCTAACGGAT... at -272 (score 75.4). Genes: serS (SDEG_1811): Seryl-tRNA synthetase (EC 6.1.1.11).
